A mathematical model

Component membrane
  values: V = -83.53 millivolt, R = 8.3143 joule per mole kelvin, T = 310 kelvin, F = 96.4867 coulomb per millimole, Cm = 100 picoF, i_stim = -2900 picoA per picoF
  d(V)/dtime = (-(i_Na + i_K1 + i_to + i_Kur_d + i_Kr + i_Ks + i_Ca + i_Cl_Ca + i_p_Ca + i_NaCa + i_NaK + i_B_Na + i_B_Ca + i_stim)) / Cm
Component fast_sodium_current
  values: g_Na = 7.8 nanoS per picoF
  i_Na = g_Na * m^3 * h * j * (V - E_Na)
  E_Na = R * T / F * ln(Na_o / Na_i)
Component fast_sodium_current_m_gate
  values: m = 0.001972
  alpha_m = 0.32 * (V + 47.13) / (1 - exp((-0.1) * (V + 47.13)))
  beta_m = 0.08 * exp(V / (-11))
  d(m)/dtime = alpha_m * (1 - m) - beta_m * m
Component fast_sodium_current_h_gate
  values: h = 0.9791
  alpha_h = {0.135 * exp((V + 80) / (-6.8)) if V < -40; otherwise 0}
  beta_h = {3.56 * exp(0.079 * V) + 310000 * exp(0.35 * V) if V < -40; otherwise 1 / (0.13 * (1 + exp((V + 10.66) / (-11.1))))}
  d(h)/dtime = alpha_h * (1 - h) - beta_h * h
Component fast_sodium_current_j_gate
  values: j = 0.9869
  alpha_j = {((-127140) * exp(0.2444 * V) - 3.474e-05 * exp((-0.04391) * V)) / (1 + exp(0.311 * (V + 79.23))) * (V + 37.78) if V < -40; otherwise 0}
  beta_j = {0.1212 * exp((-0.01052) * V) / (1 + exp((-0.1378) * (V + 40.14))) if V < -40; otherwise 0.3 * exp((-2.535e-07) * V) / (1 + exp((-0.1) * (V + 32)))}
  d(j)/dtime = alpha_j * (1 - j) - beta_j * j
Component time_independent_potassium_current
  values: g_K1 = 0.15 nanoS per picoF
  i_K1 = g_K1 * (V - E_K) / (1 + exp(0.07 * (V + 80)))
  E_K = R * T / F * ln(K_o / K_i)
Component transient_outward_K_current
  values: g_to = 0.19824 nanoS per picoF
  i_to = g_to * oa^3 * oi * (V - E_K)
Component transient_outward_K_current_oa_gate
  values: oa = 0.07164
  d(oa)/dtime = (oa_infinity - oa) / tau_oa
  alpha_oa = 0.65 * (exp((V + 18) / (-8.5)) + exp((V - 16) / (-59)))^(-1)
  beta_oa = 1.2 * (2.2 + exp((V + 75) / 18))^(-1)
  tau_oa = (alpha_oa + beta_oa)^(-1)
  oa_infinity = (1 + exp((V + 0.5) / (-10.5)))^(-1 / 3)
Component transient_outward_K_current_oi_gate
  values: oi = 0.998
  d(oi)/dtime = (oi_infinity - oi) / tau_oi
  alpha_oi = (6.2 + exp((V + 105.2) / 9.85))^(-1)
  beta_oi = (7.54 + exp((V - 8.89) / (-12.87)))^(-1)
  tau_oi = (alpha_oi + beta_oi)^(-1)
  oi_infinity = (1 + exp((V + 43.377) / 6.45))^(-1)
Component ultrarapid_delayed_rectifier_K_current
  i_Kur_d = g_Kur_d * ua^3 * ui * (V - E_K)
  g_Kur_d = 0.00855 + 0.0779 / (1 + exp((V + 11) / (-16)))
Component ultrarapid_delayed_rectifier_K_current_ua_gate
  values: ua = 0.05869
  d(ua)/dtime = (ua_infinity - ua) / tau_ua
  alpha_ua = 1.47 * (exp((V + 33.2) / (-30.63)) + exp((V - 27.6) / (-30.65)))^(-1)
  beta_ua = 0.42 * (exp((V + 26.64) / 2.49) + exp((V + 44.41) / 20.36))^(-1)
  tau_ua = (alpha_ua + beta_ua)^(-1)
  ua_infinity = (1 + exp((V + 2.81) / (-9.49)))^(-1 / 3)
Component ultrarapid_delayed_rectifier_K_current_ui_gate
  values: ui = 0.9987
  d(ui)/dtime = (ui_infinity - ui) / tau_ui
  alpha_ui = (21 + exp((V - 185) / (-28)))^(-1)
  beta_ui = exp((V - 158) / 16)
  tau_ui = (alpha_ui + beta_ui)^(-1)
  ui_infinity = (1 + exp((V - 99.45) / 27.48))^(-1)
Component rapid_delayed_rectifier_K_current
  values: g_Kr = 0.06984 nanoS per picoF
  i_Kr = g_Kr * xr * (0.07 + 0.58 / (1 + exp((V + 15) / 22.4))) * (V - E_K)
Component rapid_delayed_rectifier_K_current_xr_gate
  values: xr = 7.433e-07
  d(xr)/dtime = (xr_infinity - xr) / tau_xr
  alpha_xr = 0.04 * (V - 248) / (1 - exp((V - 248) / (-28)))
  beta_xr = 0.028 * (V + 163) / (exp((V + 163) / 21) - 1)
  tau_xr = (alpha_xr + beta_xr)^(-1)
  xr_infinity = (1 + exp((V + 7.654) / (-5.377)))^(-1)
Component slow_delayed_rectifier_K_current
  values: g_Ks = 0.0561 nanoS per picoF
  i_Ks = g_Ks * xs^2 * (V - E_K)
Component slow_delayed_rectifier_K_current_xs_gate
  values: xs = 0.01791
  d(xs)/dtime = (xs_infinity - xs) / tau_xs
  alpha_xs = 1e-05 * (V + 28.5) / (1 - exp((V + 28.5) / (-115)))
  beta_xs = 0.00023 * (V + 28.5) / (exp((V + 28.5) / 3.3) - 1)
  tau_xs = (alpha_xs + beta_xs)^(-1)
  xs_infinity = (1 + exp((V - 13) / (-12)))^(-0.5)
Component sarcolemmal_Ca_current
  values: g_Ca = 0.24 nanoS per picoF
  i_Ca = g_Ca * d * f * f_Ca * (V - 65)
Component sarcolemmal_Ca_current_d_gate
  values: d = 4.757e-06
  d(d)/dtime = (d_infinity - d) / tau_d
  d_infinity = (1 + exp((V + 10) / (-6)))^(-1)
  tau_d = (1 - exp((V + 10) / (-6.24))) / (0.035 * (V + 10) * (1 + exp((V + 10) / (-6.24))))
Component sarcolemmal_Ca_current_f_gate
  values: f = 0.9999
  d(f)/dtime = (f_infinity - f) / tau_f
  f_infinity = (1 + exp((V + 24.6) / 6.2))^(-1)
  tau_f = 400 * (1 + 4.5 * exp((-0.0007) * (V - 9)^2))^(-1)
Component sarcolemmal_Ca_current_f_Ca_gate
  values: f_Ca = 0.7484, tau_f_Ca = 2 millisecond
  d(f_Ca)/dtime = (f_Ca_infinity - f_Ca) / tau_f_Ca
  f_Ca_infinity = 0.29 + 0.8 * (1 + exp((Ca_i - 0.00012) / 6e-05))^(-1)
Component Ca_activated_Cl_current
  values: g_Cl_Ca = 0.3 nanoS per picoF
  i_Cl_Ca = g_Cl_Ca * q_Ca * (V - E_Cl)
  E_Cl = R * T / ((-1) * F) * ln(Cl_o / Cl_i)
Component Ca_activated_Cl_current_q_Ca_gate
  values: q_Ca = 0
  q_Ca_infinity = 1 - (1 + (Fn / 1.1e-10)^3)^(-1)
Component sodium_potassium_pump
  values: Km_Na_i = 10 millimolar, Km_K_o = 1.5 millimolar, i_NaK_max = 0.6 picoA per picoF
  i_NaK = i_NaK_max * f_NaK * 1 / (1 + (Km_Na_i / Na_i)^1.5) * K_o / (K_o + Km_K_o)
  f_NaK = (1 + 0.1245 * exp((-0.1) * F * V / (R * T)) + 0.0365 * sigma * exp(-F * V / (R * T)))^(-1)
  sigma = 1 / 7 * (exp(Na_o / 67.3) - 1)
Component Na_Ca_exchanger_current
  values: I_NaCa_max = 1600 picoA per picoF, K_mNa = 87.5 millimolar, K_mCa = 1.38 millimolar, K_sat = 0.1
  i_NaCa = I_NaCa_max * (exp(0.35 * F * V / (R * T)) * Na_i^3 * Ca_o - exp((-0.65) * F * V / (R * T)) * Na_o^3 * Ca_i) / ((K_mNa^3 + Na_o^3) * (K_mCa + Ca_o) * (1 + K_sat * exp((-0.65) * V * F / (R * T))))
Component background_currents
  values: g_B_Na = 0.000674 nanoS per picoF, g_B_Ca = 0.00113 nanoS per picoF
  i_B_Na = g_B_Na * (V - E_Na)
  i_B_Ca = g_B_Ca * (V - E_Ca)
  E_Ca = R * T / (2 * F) * ln(Ca_o / Ca_i)
Component Ca_pump_current
  values: i_p_Ca_max = 0.275 picoA per picoF
  i_p_Ca = i_p_Ca_max * Ca_i / (0.0005 + Ca_i)
Component Ca_release_current_from_JSR
  values: K_rel = 30 per millisecond, V_rel = 96.48 micrometre 3
  i_rel = K_rel * u^2 * v * w * (Ca_rel - Ca_i)
  Fn = 1e-12 * V_rel * i_rel - 5e-13 * (1 / (2 * F) * i_Ca - 1 / (5 * F) * i_NaCa)
Component Ca_release_current_from_JSR_u_gate
  values: u = 0
  d(u)/dtime = (u_infinity - u) / tau_u
  tau_u = 8
  u_infinity = (1 + exp((Fn - 3.4175e-13) / (-1.367e-15)))^(-1)
Component Ca_release_current_from_JSR_v_gate
  values: v = 1
  d(v)/dtime = (v_infinity - v) / tau_v
  tau_v = 1.91 + 2.09 * (1 + exp((Fn - 3.4175e-13) / (-1.367e-15)))^(-1)
  v_infinity = 1 - (1 + exp((Fn - 6.835e-14) / (-1.367e-15)))^(-1)
Component Ca_release_current_from_JSR_w_gate
  values: w = 0.9993
  d(w)/dtime = (w_infinity - w) / tau_w
  tau_w = (6 - 6 * exp((V - 7.9) / (-5))) / ((1 + 0.3 * exp((V - 7.9) / (-5))) * (V - 7.9))
  w_infinity = 1 - (1 + exp((V - 40) / (-17)))^(-1)
Component transfer_current_from_NSR_to_JSR
  values: tau_tr = 180 millisecond
  i_tr = (Ca_up - Ca_rel) / tau_tr
Component Ca_uptake_current_by_the_NSR
  values: I_up_max = 0.005 picoA per picoF, K_up = 0.00092 millimolar
  i_up = I_up_max / (1 + K_up / Ca_i)
Component Ca_leak_current_by_the_NSR
  values: Ca_up_max = 15 millimolar
  i_up_leak = I_up_max * Ca_up / Ca_up_max
Component Ca_buffers
  values: CMDN_max = 0.045 millimolar, TRPN_max = 0.35 millimolar, CSQN_max = 10 millimolar, Ca_CMDN = 0.001856 millimolar, Ca_TRPN = 0.007022 millimolar, Ca_CSQN = 6.432 millimolar
  d(Ca_CMDN)/dtime = 200 * Ca_i * (1 - Ca_CMDN / CMDN_max) - 0.476 * Ca_CMDN / CMDN_max
  J_Ca_CMDN = d(Ca_CMDN)/dtime
  d(Ca_TRPN)/dtime = 78.4 * Ca_i * (1 - Ca_TRPN / TRPN_max) - 0.392 * Ca_TRPN / TRPN_max
  J_Ca_TRPN = d(Ca_TRPN)/dtime
  d(Ca_CSQN)/dtime = 0.48 * Ca_rel * (1 - Ca_CSQN / CSQN_max) - 0.4 * Ca_CSQN / CSQN_max
  J_Ca_CSQN = d(Ca_CSQN)/dtime
Component intracellular_ion_concentrations
  values: Na_i = 11.75 millimolar, Ca_i = 0.0001024 millimolar, Cl_i = 29.26 millimolar, K_i = 138.4 millimolar, Ca_rel = 1.502 millimolar, Ca_up = 1.502 millimolar, V_i = 13668 micrometre 3, V_rel = 96.48 micrometre 3, V_up = 1109.52 micrometre 3
  d(Na_i)/dtime = ((-3) * i_NaK - (3 * i_NaCa + i_B_Na + i_Na)) / (V_i * F)
  d(K_i)/dtime = (2 * i_NaK - (i_K1 + i_to + i_Kur_d + i_Kr + i_Ks)) / (V_i * F)
  d(Cl_i)/dtime = i_Cl_Ca / (V_i * F)
  d(Ca_i)/dtime = (2 * i_NaCa - (i_p_Ca + i_Ca + i_B_Ca)) / (2 * V_i * F) + (V_up * (i_up_leak - i_up) + i_rel * V_rel) / V_i - (TRPN_max * J_Ca_TRPN + CMDN_max * J_Ca_CMDN)
  d(Ca_up)/dtime = i_up - (i_up_leak + i_tr * V_rel / V_up)
  d(Ca_rel)/dtime = i_tr - (i_rel + 31 * J_Ca_CSQN)
Component standard_ionic_concentrations
  values: Na_o = 140 millimolar, Ca_o = 1.8 millimolar, K_o = 5.4 millimolar, Cl_o = 132 millimolar

This is Mathematical analysis of canine atrial action potentials: rate, regional factors, and electrical remodeling (CellML model, repository ModelEngineering/ExplorerSB).

Publication: PMID 11009464

This CellML runs in both OpenCell and COR but there are several unit inconsistencies. Further curation is required to get the model to run to recreate the published results.
ABSTRACT: Dogs have been used extensively to study atrial arrhythmias, but there are no published mathematical models of the canine atrial action potential (AP). To obtain insights into the ionic mechanisms governing canine atrial AP properties, we incorporated formulations of K(+), Na(+), Ca(2+), and Cl(-) currents, based on measurements in canine atrial myocytes, into a mathematical model of the AP. The rate-dependent behavior of model APs corresponded to experimental measurements and pointed to a central role for L-type Ca(2+) current inactivation in rate adaptation. Incorporating previously described regional ionic current variations into the model largely reproduced AP forms characteristic of the corresponding right atrial regions (appendage, pectinate muscle, crista terminalis, and atrioventricular ring). When ionic alterations induced by tachycardia-dependent remodeling were incorporated, the model reproduced qualitatively the AP features constituting the cellular substrate for atrial fibrillation. We conclude that this ionic model of the canine atrial AP agrees well with experimental measurements and gives potential insights into mechanisms underlying functionally important electrophysiological phenomena in canine atrium.
The complete original paper reference is cited below:
Mathematical analysis of canine atrial action potentials: rate, regional factors, and electrical remodeling, Rafael J. Ramirez, Stanley Nattel and Marc Courtemanche, 2000, American Journal of Physiology, 279, H1767-H1785. PubMed ID: 11009464